Pathway: 7,8-dihydroneopterin triphosphate biosynthesis
Organism: Rickettsia bellii (strain OSU 85-389)

Class: Cofactor biosynthesis

Sub-pathway: 7,8-dihydroneopterin triphosphate from GTP
Step 1 of 1: GTP cyclohydrolase 1, gene folE (A1I_05145), UniProt A8GUB6, EC 3.5.4.16
  GTP + H2O = 7,8-dihydroneopterin 3'-triphosphate + formate + H(+) [RHEA:17473]
  Evidence for the pathway: by sequence model
